A KEGG ortholog group

Diseases:
- Nephronophthisis (H00537)

Functional classification:
- KEGG Orthology (KO) > Brite Hierarchies > Protein families: signaling and cellular processes > Transporters
- Transporters > Solute carrier family (SLC) > SLC41: MgtE-like magnesium transporter

The ortholog described above: solute carrier family 41
KEGG ortholog K15122
Symbol: SLC41A

Genes in model organisms:
- Homo sapiens (human): SLC41A1, SLC41A3, SLC41A2
- Mus musculus (house mouse): Slc41a2, Slc41a3, Slc41a1
- Drosophila melanogaster (fruit fly): CG33181
- Caenorhabditis elegans (nematode): K07H8.2, ZK185.2
- Rattus norvegicus (rat): Slc41a2, Slc41a1, Slc41a3
- Danio rerio (zebrafish): slc41a1, slc41a3, slc41a2a, slc41a2b

Cross-references:
- GO: 0015095
- TC: 1.A.26.2

References:
- Wabakken T et al. The human solute carrier SLC41A1 belongs to a novel eukaryotic subfamily with homology to prokaryotic MgtE Mg2+ transporters. Biochem Biophys Res Commun 306:718-24 (2003) doi:10.1016/S0006-291X(03)01030-1
- Sahni J et al. SLC41A2 encodes a plasma-membrane Mg2+ transporter. Biochem J 401:505-13 (2007) doi:10.1042/BJ20060673
- de Baaij JH et al. Identification of SLC41A3 as a novel player in magnesium homeostasis. Sci Rep 6:28565 (2016) doi:10.1038/srep28565
